Pathway: Purine metabolism
Organism: Synechococcus sp. (strain JA-3-3Ab) (Cyanobacteria bacterium Yellowstone A-Prime)

Class: Purine metabolism

Member: Guanylate kinase, gene gmk (CYA_2697), UniProt Q2JQB9, EC 2.7.4.8
  GMP + ATP = GDP + ADP [RHEA:20780]
  dZMP + ATP = dZDP + ADP [RHEA:67640]
  Location: Cytoplasm
  Evidence for the pathway: by similarity
Member: Nucleoside diphosphate kinase, gene ndk (CYA_1063), UniProt Q2JVI1, EC 2.7.4.6
  dZDP + ATP = dZTP + ADP [RHEA:67644]
  a 2'-deoxyribonucleoside 5'-diphosphate + ATP = a 2'-deoxyribonucleoside 5'-triphosphate + ADP [RHEA:44640]
  a ribonucleoside 5'-diphosphate + ATP = a ribonucleoside 5'-triphosphate + ADP [RHEA:18113]
  Cofactors: Mg(2+)
  Location: Cytoplasm
  Function: Major role in the synthesis of nucleoside triphosphates other than ATP. The ATP gamma phosphate is transferred to the NDP beta phosphate via a ping-pong mechanism, using a phosphorylated active-site intermediate.
  Function: (Microbial infection) Catalyzes the phosphorylation of dZDP to dZTP, when the bacterium is infected by a phage that produces the substrate for the synthesis of dZTP (2- amino-2'-deoxyadenosine 5'-triphosphate), which is then used by the phage as a DNA polymerase substrate.
  Evidence for the pathway: by similarity
